Cdk9: innate immunity interactions
Curated in InnateDB. Organism: Mus musculus.

Egr1 interacts with Cdk9 (physical association). chromatin immunoprecipitation assay, stem cell, embryo, PMID 15749018
Ifit1 interacts with Cdk9 (physical association; Ifit1 dna). chromatin immunoprecipitation assay, fibroblast, embryonic fibroblast cell line, PMID 23596302